Cysteine Proteinase Inhibitors
organism not stated, Comparative Toxicogenomics Database, MeSH D015853

Cysteine Proteinase Inhibitors results in decreased activity of protein:
- CASP3 (PMID 17136323)
